2,5-Diamino-6-(5'-triphosphoryl-3',4'-trihydroxy-2'-oxopentyl)- amino-4-oxopyrimidine (cpd03666) in ModelSEED biochemistry

formula C9H14N5O14P3, charge -4, mass 510.0; SMILES Nc1nc(NCC(=O)C(O)C(O)COP(=O)([O-])OP(=O)([O-])OP(=O)([O-])[O-])c(N)c(=O)[nH]1; InChIKey ZJYBJXKSWQPKFW-UHFFFAOYSA-J

Synonyms: 2,5-Diamino-6-(5'-triphosphoryl-3',4'-trihydroxy-2'-oxopentyl)-amino-4-oxopyrimidine

KEGG C06148

Formed in:
- 2,5-Diaminopyrimidine nucleoside triphosphate <=> 2,5-Diamino-6-(5'-triphosphoryl-3',4'-trihydroxy-2'-oxopentyl)- amino-4-oxopyrimidine (rxn03421, EC 3.5.4.16)
Consumed in:
- 2,5-Diamino-6-(5'-triphosphoryl-3',4'-trihydroxy-2'-oxopentyl)- amino-4-oxopyrimidine => H2O + 7,8-Dihydroneopterin 3'-triphosphate (rxn03174, EC 3.5.4.16)
- 2 S-Adenosyl-L-methionine + 2,5-Diamino-6-(5'-triphosphoryl-3',4'-trihydroxy-2'-oxopentyl)- amino-4-oxopyrimidine => H2O + 2 S-Adenosyl-homocysteine + 2 H+ + 6-(3'-Triphosphoryl-1'-methylglyceryl)-7-methyl-7,8-dihydrobiopterin (rxn03471)